SBML model, repository matthiaskoenig/sbmlutils: 2pope.ode

XPP model
This model was converted from XPP ode format to SBML using sbmlutils-0.1.5a6.
# Rate-based model of coupled neuron populations to # perform discrimination using integral feedback control. # Discrete attractor version, so r2 is determined by # the sum of 20 units, r2a to r2t. par w1_2=0.065 w2_1=-0.7 tau=0.005 di=0.001 i2l=0 par tstim=1 t1=4.0 t2=10.0 tauapp=0.005 dtapp=0.001 par rsp=20 tauNMDA=0.03 par f1=20 f2=24
init r1=0.0 r2=0.0 init r2a=0.0 r2b=0.0 r2c=0.0 r2d=0.0 r2e=0.0 init r2f=0.0 r2g=0.0 r2h=0.0 r2i=0.0 r2j=0.0 init r2k=0.0 r2l=0.0 r2m=0.0 r2n=0.0 r2o=0.0 init r2p=0.0 r2q=0.0 r2r=0.0 r2s=0.0 r2t=0.0 # init sapp1=0.0 sapp2=0.0 init s1=0.0 s2=0.0
sapp1=f1/((1+exp(-2*(t-t1)/dtapp))*(1+exp(-2*(t1+tstim-t)/dtapp))) sapp2=f2/((1+exp(-2*(t-t2)/dtapp))*(1+exp(-2*(t2+tstim-t)/dtapp)))
ds1/dt=(sapp1-s1)/tauapp ds2/dt=(sapp2-s2)/tauapp
i2=w1_2*r1*heav(r1)+r2a+r2b+r2c+r2d+r2e+r2f+r2g+r2h+r2i+r2j+r2k+r2l+r2m+r2n+r2o+r2p+r2q+r2r+r2s+r2t-i2l dr2/dt=(-r2+i2*heav(i2))/tauNMDA i1=rsp+w2_1*r2+s1+s2 dr1/dt=(-r1+i1)/tau dr2a/dt=(-r2a+2*heav(r2-1))/tau dr2b/dt=(-r2b+3*heav(r2-4))/tau dr2c/dt=(-r2c+3*heav(r2-7))/tau dr2d/dt=(-r2d+3*heav(r2-10))/tau dr2e/dt=(-r2e+3*heav(r2-13))/tau dr2f/dt=(-r2f+3*heav(r2-16))/tau dr2g/dt=(-r2g+3*heav(r2-19))/tau dr2h/dt=(-r2h+3*heav(r2-22))/tau dr2i/dt=(-r2i+3*heav(r2-25))/tau dr2j/dt=(-r2j+3*heav(r2-28))/tau dr2k/dt=(-r2k+3*heav(r2-31))/tau dr2l/dt=(-r2l+3*heav(r2-34))/tau dr2m/dt=(-r2m+3*heav(r2-37))/tau dr2n/dt=(-r2n+3*heav(r2-40))/tau dr2o/dt=(-r2o+3*heav(r2-43))/tau dr2p/dt=(-r2p+3*heav(r2-46))/tau dr2q/dt=(-r2q+3*heav(r2-49))/tau dr2r/dt=(-r2r+3*heav(r2-52))/tau dr2s/dt=(-r2s+3*heav(r2-55))/tau dr2t/dt=(-r2t+3*heav(r2-58))/tau
# dsapp1/dt=(s1-sapp1)/tauapp # dsapp2/dt=(s2-sapp2)/tauapp # ds1/dt=0.0 # ds2/dt=0.0 aux i2out=i2 aux di2=-r2+i2 # global 1 {t-t1} {s1=f1} # global 2 {t-t1-tstim} {s1=0.0} # global 3 {t-t2} {s2=f2} # global 4 {t-t2-tstim} {s2=0}
@total=12,bound=100,dt=.001,dtmin=1e-5,dtmax=10,atoler=1e-4 @toler=1e-5,xhi=12,yhi=50,ylo=0 njmp=50,bell=0 @bell=off,nout=50 done
This file has been produced by sbmlutils.
Copyright © 2017 Matthias Koenig
Redistribution and use of any part of this model, with or without modification, are permitted provided that the following conditions are met:
Redistributions of this SBML file must retain the above copyright notice, this list of conditions and the following disclaimer.
Redistributions in a different form must reproduce the above copyright notice, this list of conditions and the following disclaimer in the documentation and/or other materials provided with the distribution.


Rules and equations
- sapp1 = f1 / ((1 + exp((-2) * (t - t1) / dtapp)) * (1 + exp((-2) * (t1 + tstim - t) / dtapp)))
- sapp2 = f2 / ((1 + exp((-2) * (t - t2) / dtapp)) * (1 + exp((-2) * (t2 + tstim - t) / dtapp)))
- (variable not named in the file) = (sapp1 - s1) / tauapp
- (variable not named in the file) = (sapp2 - s2) / tauapp
- i2 = w1_2 * r1 * heav(r1) + r2a + r2b + r2c + r2d + r2e + r2f + r2g + r2h + r2i + r2j + r2k + r2l + r2m + r2n + r2o + r2p + r2q + r2r + r2s + r2t - i2l
- (variable not named in the file) = (-r2 + i2 * heav(i2)) / tauNMDA
- i1 = rsp + w2_1 * r2 + s1 + s2
- (variable not named in the file) = (-r1 + i1) / tau
- (variable not named in the file) = (-r2a + 2 * heav(r2 - 1)) / tau
- (variable not named in the file) = (-r2b + 3 * heav(r2 - 4)) / tau
- (variable not named in the file) = (-r2c + 3 * heav(r2 - 7)) / tau
- (variable not named in the file) = (-r2d + 3 * heav(r2 - 10)) / tau
- (variable not named in the file) = (-r2e + 3 * heav(r2 - 13)) / tau
- (variable not named in the file) = (-r2f + 3 * heav(r2 - 16)) / tau
- (variable not named in the file) = (-r2g + 3 * heav(r2 - 19)) / tau
- (variable not named in the file) = (-r2h + 3 * heav(r2 - 22)) / tau
- (variable not named in the file) = (-r2i + 3 * heav(r2 - 25)) / tau
- (variable not named in the file) = (-r2j + 3 * heav(r2 - 28)) / tau
- (variable not named in the file) = (-r2k + 3 * heav(r2 - 31)) / tau
- (variable not named in the file) = (-r2l + 3 * heav(r2 - 34)) / tau
- (variable not named in the file) = (-r2m + 3 * heav(r2 - 37)) / tau
- (variable not named in the file) = (-r2n + 3 * heav(r2 - 40)) / tau
- (variable not named in the file) = (-r2o + 3 * heav(r2 - 43)) / tau
- (variable not named in the file) = (-r2p + 3 * heav(r2 - 46)) / tau
- (variable not named in the file) = (-r2q + 3 * heav(r2 - 49)) / tau
- (variable not named in the file) = (-r2r + 3 * heav(r2 - 52)) / tau
- (variable not named in the file) = (-r2s + 3 * heav(r2 - 55)) / tau
- (variable not named in the file) = (-r2t + 3 * heav(r2 - 58)) / tau
- i2out = i2
- di2 = -r2 + i2

Functions
- max(x, y) = {x if x > y; otherwise y}
- min(x, y) = {x if x < y; otherwise y}
- heav(x) = {0 if x < 0; 1 if x > 0}

Parameters
w1_2 = 0.065; w2_1 = -0.7; tau = 0.005; di = 0.001; i2l = 0; tstim = 1; t1 = 4; t2 = 10; tauapp = 0.005; dtapp = 0.001; rsp = 20; tauNMDA = 0.03
f1 = 20; f2 = 24; r1 = 0; r2 = 0; r2a = 0; r2b = 0; r2c = 0; r2d = 0; r2e = 0; r2f = 0; r2g = 0; r2h = 0
r2i = 0; r2j = 0; r2k = 0; r2l = 0; r2m = 0; r2n = 0; r2o = 0; r2p = 0; r2q = 0; r2r = 0; r2s = 0; r2t = 0
s1 = 0; s2 = 0